Compound: N-Acetyl-6-deoxy-D-talosamine
KEGG compound C22241
Also called: 2-Acetamido-2,6-dideoxy-D-talopyranose

## Properties
* Formula: C8H15NO5
* Exact mass: 205.095
* Mol weight: 205.2084

## Cross-references
* PubChem: 405226432
* ChEBI: 181402
